COPS6 (COP9 constitutive photomorphogenic homolog subunit 6 (Arabidopsis))
Signalling relations curated in SPIKE. Organism: Homo sapiens.

- Member of: COP9 (complex)
- Interacts with: PFKL (IP) [PMID 16169070, 16713569]; PAFAH1B3 (IP) [PMID 16169070]; PAEP (IP) [PMID 16169070]; PBX2 (IP) [PMID 14667819, 16189514]; SERPINA5 (IP) [PMID 16169070]; PDZK1IP1 (IP) [PMID 16169070]; RAX (Y2H) [PMID 16169070]; CHRNB1 (IP) [PMID 16169070]; QTRT1 (IP) [PMID 16169070]; PRKRA (IP) [PMID 16169070]; FAU (IP) [PMID 16169070]; EXOSC6 (Y2H) [PMID 16169070]; SLC38A3 (Y2H) [PMID 14667819]; ZNF24 (IP) [PMID 16169070]; PMF1 (IP) [PMID 16169070]; VIM (IP) [PMID 15383276, 16713569]; SMPD3 (Y2H) [PMID 17145710]; C1orf174 (Y2H) [PMID 16169070, 17145710]; PSMD11 (IP) [PMID 16169070]; PTEN (IP) [PMID 16169070]; PSAP (IP) [PMID 16169070, 16713569]; CRELD1 (IP) [PMID 16169070]; SERPINB9 (IP) [PMID 16169070]; HMOX2 (IP) [PMID 16169070]; RFC5 (IP) [PMID 16169070]
- Interacts with: RPA2 (IP) [PMID 16169070]; RPL15 (IP) [PMID 16169070]; TRIB3 (IP) [PMID 16169070]; RAB27A (IP) [PMID 16169070]; CDH10 (IP) [PMID 16169070]; LPL (IP) [PMID 16169070]; TRDMT1 (IP) [PMID 16169070]; LAMA4 (IP) [PMID 16169070]; EDN1 (IP) [PMID 16169070, 16713569]; MYCBP (IP) [PMID 16169070]; MCC (Y2H) [PMID 17145710]; EMD (IP) [PMID 16169070]; AMY1C (Y2H) [PMID 16169070]; EP300 (IP) [PMID 16169070]; ERH (IP) [PMID 16169070]; STK40 (IP) [PMID 16169070]; DLEU1 (IP) [PMID 16169070]; COX17 (IP) [PMID 16169070]; ZEB2 (IP) [PMID 16169070]; PHYHIP (IP) [PMID 16169070]; COX5A (IP) [PMID 16169070]; ORAI2 (Y2H) [PMID 16169070, 17145710]; BTBD2 (IP) [PMID 16169070]; SAT1 (IP) [PMID 16169070]; S100A10 (IP) [PMID 16169070]
- Interacts with: MAP7D1 (Y2H) [PMID 16169070, 17145710]; ROGDI (Y2H) [PMID 16169070, 17145710]; SLC2A1 (IP) [PMID 16169070]; SMN1 (IP) [PMID 16169070]; SMN2 (Y2H) [PMID 16169070]; SNRPG (IP) [PMID 16169070]; WIPI2 (Y2H) [PMID 16169070]; STX5 (IP) [PMID 16169070]; SULT1E1 (IP) [PMID 16169070]; CDKN2C (IP) [PMID 16169070]; TK1 (IP) [PMID 16169070]; CRIPTO (IP) [PMID 16169070]; CRIPTO3 (Y2H) [PMID 16169070]; COPS5 (IP) [PMID 16713569]; CDK5R1 (Y2H) [PMID 16169070]; DIS3L2 (Y2H) [PMID 16169070]; MIF [PMID 15757663]; DDA1 [PMID 19615732]; MNAT1 (IP) [PMID 16169070]